# stachydrine N-demethylase
EC 1.14.13.247
Class: Oxidoreductases > Acting on paired donors, with incorporation or reduction of molecular oxygen > With NADH or NADPH as one donor, and incorporation of one atom of oxygen into the other donor
Systematic name: L-proline betaine,NAD(P)H:oxygen oxidoreductase (formaldehyde-forming)
Also called: L-proline betaine N-demethylase; stc2 (gene name)

Reaction:
L-proline betaine + NAD(P)H + H+ + O2 = N-methyl-L-proline + formaldehyde + NAD(P)+ + H2O

Reactions in KEGG:
Stachydrine + NADH + H+ + Oxygen <=> N-Methyl-L-proline + Formaldehyde + NAD+ + H2O (R12511)
Stachydrine + NADPH + H+ + Oxygen <=> N-Methyl-L-proline + Formaldehyde + NADP+ + H2O (R12512)

Substrates:
L-proline betaine; NADH; NADPH; H+; O2

Products:
N-methyl-L-proline; formaldehyde; NAD+; NADP+; H2O

Comment:
The enzyme, characterized from the bacterium Sinorhizobium meliloti 1021, consists of three different types of subunits. The catalytic unit contains a Rieske [2Fe-2S] iron-sulfur cluster, and catalyses the monooxygenation of a methyl group. The resulting N-methoxyl group is unstable and decomposes spontaneously to form formaldehyde. The other subunits are involved in the transfer of electrons from NAD(P)H to the catalytic subunit.

Orthologs:
stachydrine N-demethylase (stc2, hpbB, K24003)

History:
EC 1.14.13.247 created 2017

References:
Daughtry KD et al. Quaternary ammonium oxidative demethylation: X-ray crystallographic, resonance Raman, and UV-visible spectroscopic analysis of a Rieske-type demethylase. J Am Chem Soc 134:2823-34 (2012) PMID:22224443
Kumar R et al. Prediction and biochemical demonstration of a catabolic pathway for the osmoprotectant proline betaine. MBio 5:e00933-13 (2014) PMID:24520058
